Reactions and enzymes of one metabolic pathway
- no enzyme assigned: (E)-4-coumaroyl-CoA + malonyl-CoA + H+ + holo acp domain within a [polyketide synthase] = (6E)-7-(4-hydroxyphenyl)-3,5-dioxohept-6-enoyl-[styrylpyrone synthase] + coenzyme A + CO2
   note: natural substrates, generic, polymer, protein
   ids: MetaCyc RXN-21007
-  (EC 2.1.1.M67): bis-noryangonin + S-adenosyl-L-methionine = yangonin + S-adenosyl-L-homocysteine + H+
   note: natural substrates
   ids: MetaCyc RXN-21009
- no enzyme assigned: (6E)-7-(4-hydroxyphenyl)-3,5-dioxohept-6-enoyl-[styrylpyrone synthase] = bis-noryangonin + holo acp domain within a [polyketide synthase] + H+
   note: natural substrates, generic, polymer, protein
   ids: MetaCyc RXN-21008
Gene names in square brackets are Swiss-Prot proteins with that EC number.

Pathway: yangonin biosynthesis (MetaCyc pathway; reactions matched in BKMS-react)